Pathway figure: Analyzing Camk4 gene expression in PC12 cells revealed an astonishing expression pattern ()
Paper: The Effect of Beta-Boswellic Acid on the Expression of Camk4 and Camk2α Genes in the PC12 Cell Line. Asiyeh Jebelli, et al. Adv Pharm Bull. 2020 Jul;10(3):437-443. PMC7335997, F4
Candidate Homo sapiens genes, from OCR of the figure and alias matching: BDNF, PLCB3, PLCB4, PLCG1, PLCB1, PLCE1, PLCD4, PLCD3, PLCB2, PLCD1, PLCG2, PLCZ1, CREB1, ATF4

Caption: Analyzing Camk4 gene expression in PC12 cells revealed an astonishing expression pattern (). After 12 hours, a substantial increase was seen in the βBA-treated PC12 cells compared with the untreated controls. A significant decline was observed after 24 hours, which was followed by a rise up to the Camk4 expression level in untreated cells after 48 hours, which then approximately remained unchanged until 72 hours. This pattern of expression might indicate the involvement of some negative/positive auto-regulatory mechanisms in Camk4 gene expression (). As illustrates, CaMKIV operates in a signal transduction cascade and regulates the activity of some transcription activators such as CRE-binding protein 1 (CREB1); on the other hand, its function is controlled by other upstream regulatory proteins. It directly phosphorylates CREB1, a critical transcription factor that is involved in many aspects of the nervous system function, such as synaptic plasticity and consolidation of certain forms of memory. Phosphorylated-CREB1- forming homodimers/heterodimers bind to the conserved AMP-response elements and regulate the expression of target genes in the hippocampus., One of the important target genes of phosphorylated-CREB1is the brain-derived neurotrophic factor (Bdnf ). Binding of phosphorylated-CREB1 to the Bdnf promoter leads to expression and production of BDNF., These BDNF molecules release to the synaptic cleft where they bind to the cell-surface receptors, mainly to the tropomyosin-related kinase B (TrkB), and promote TrkB dimerization and autophosphorylation leading to the activation of the three downstream signaling cascades i.e. PLC/IP3/CaMKIV, Ras/MEK/ERK and PI3K/AKT cascades.- For activation of the PLC/IP3/CaMKIV axis, autophosphorylation of TrkB at the Y816 residue allows recruitment of phospholipase C (PLC) which then activates the CaMKIV/CREB signaling pathway., Phosphorylation and activation of CREB1 in this pathway leads to the BDNF expression promoting another cycle of the BDNF-CaMKIV-CREB-BDNF activation loop ().
